MIA: pathway-derived functional interactions
Reactome functional interaction network. Organism: Homo sapiens.

- MIA is acted on by [expression control] CEBPB, CEBPD.